butylphen
Chrysemys picta, Comparative Toxicogenomics Database, MeSH C006862

Interactions in context:
- butylphen inhibits the reaction [[6-fluorotestosterone co-treated with Norgestrel] binds to and results in increased activity of AR protein] (PMID 33049310)
- butylphen binds to and results in increased activity of ESR1 protein (PMID 33049310)
